Organism: Homo sapiens

Regulation collected from pathway and interaction resources:
EPAS1 (Endothelial PAS domain-containing protein 1) induces transcription of [this gene product] [TransmiR; PMID 24517586]
EZH2 (Histone-lysine N-methyltransferase EZH2) represses transcription of [this gene product] [TransmiR; PMID 23728339]
HIF1A (Hypoxia-inducible factor 1-alpha) induces transcription of [this gene product] [TransmiR; PMID 24517586]
MYC (Myc proto-oncogene protein) represses transcription of [this gene product] [TransmiR; PMID 18066065]
NFKB1 (Nuclear factor NF-kappa-B p105 subunit) represses transcription of [this gene product] [TransmiR; PMID 24418602]
RELA (Transcription factor p65) induces transcription of [this gene product] [TransmiR; PMID 20144951]

Target: hsa-miR-30b-5p
Identifier: MIMAT0000420